Target: RAB1A
Organism: Homo sapiens
Identifier: P62820
Protein name: Ras-related protein Rab-1A

Regulation collected from pathway and interaction resources:
- ADCK1 (AarF domain-containing protein kinase 1) acts on RAB1A [HPRD, PhosphoPoint, SPIKE; PMID 16169070, 17145710]
- C9orf72 (Guanine nucleotide exchange factor C9orf72) activates RAB1A [KEGG, SIGNOR; PMID 27334615]
- CDK1 (Cyclin-dependent kinase 1) inhibits (majority of sources) or activates RAB1A [SIGNOR, Wang; PMID 1902553]
- MAP3K7 (Mitogen-activated protein kinase kinase kinase 7) activates RAB1A [PhosphoSite, SIGNOR; PMID 27482120]
- Signalling regulators without a cited paper, each activates RAB1A: CCNB1, TBC1D20 [Wang]; TRAPPC1+TRAPPC2B+TRAPPC3+TRAPPC4+TRAPPC5+TRAPPC6A, TRAPPC1+TRAPPC2B+TRAPPC3+TRAPPC4+TRAPPC5+TRAPPC6B, TRAPPC1+TRAPPC2+TRAPPC3+TRAPPC4+TRAPPC5+TRAPPC6A, TRAPPC1+TRAPPC2+TRAPPC3+TRAPPC4+TRAPPC5+TRAPPC6B [KEGG-MEDICUS]
- hsa-miR-221 targets the mRNA of RAB1A [miRTarBase; PMID 23770851]
- hsa-miR-361-5p targets the mRNA of RAB1A [miRTarBase; PMID 35181843]
- Phosphorylation at Thr75 by MAP3K7 [PhosphoSite, SIGNOR; PMID 27482120]
- Binding partners, no direction known: CAPNS1 [HPRD, SPIKE; PMID 16169070]; CDKN1A [HPRD, SPIKE; PMID 16169070]; CHML [HINT, HPRD; PMID 33961781, 8294464, 9730828]; CREB1 [HPRD, SPIKE; PMID 16169070]; FSCN1 [HPRD, SPIKE; PMID 16169070]; GDI1 [HINT, IntAct; PMID 19942850, 26496610, 33961781, 35271311]; GOLGA5 [BioGRID, HINT, HPRD, Lit-BM-17; PMID 12656988, 12538640, 35271311]; GORASP2 [HPRD, SPIKE; PMID 11739401, 16713569]; HIVEP1 [HPRD, SPIKE; PMID 16169070, 16713569]; MAPRE3 [HPRD, SPIKE; PMID 16169070]; MTOR [HINT, Lit-BM-17; PMID 25446900, 37635626]; OCRL [HINT, HPRD, IntAct, Lit-BM-17, SPIKE; PMID 16902405, 25107275]; PSMD7 [HPRD, SPIKE; PMID 16169070]; RABAC1 [HINT, HPRD, SPIKE; PMID 35271311, 9341137, 16189514]; RABIF [HINT, HuRI, IntAct; PMID 12788069, 33961781, 32296183]; RFK [HPRD, SPIKE; PMID 16169070]; RUSC2 [DOMINO, Lit-BM-17, SPIKE; PMID 15796781]; SLC16A8 [HPRD, SPIKE; PMID 16169070]; SYT5 [HPRD, SPIKE; PMID 16169070]; TBC1D17 [HPRD, SPIKE; PMID 16169070]; ZNF593 [HPRD, SPIKE; PMID 16169070]

Intercellular roles and location: intracellular